Cul1 (MGI:MGI:1349658)
Organism: Mus musculus
Type: Gene Ontology causal activity model

Annotated activities:
- Cul1 acts causally upstream of or within ubiquitin-dependent protein catabolic process [curator inference: PMID 12665572]
- Cul1 acts causally upstream of or within protein monoubiquitination [genetic interaction: PMID 21343341]
- Cul1 acts causally upstream of or within animal organ morphogenesis [mutant phenotype: PMID 10508527]
- Cul1 acts causally upstream of or within cell population proliferation [mutant phenotype: PMID 10508527]
- Cul1 acts causally upstream of or within protein K48-linked ubiquitination (input PR:000050233; output PR:000050234) [direct assay: PMID 29593216]
- Cul1 acts causally upstream of or within apoptotic process (occurs in ectodermal cell) [mutant phenotype: PMID 10508527]
- Cul1 has protein binding; input Fbxw2 [physical interaction: PMID 19398581]
- Cul1 has protein binding; input Skp1 [physical interaction: PMID 16880526]
- Cul1 has protein binding; input Skp2 [physical interaction: PMID 19398581]
- Cul1 has protein binding; input Fbxo15 [physical interaction: PMID 12665572]
- Cul1 has protein binding; input Rbx1 [physical interaction: PMID 16880526]
Other statements:
- Cul1 (contributes to ubiquitin protein ligase activity) [curator inference: PMID 12665572]
- Cul1 (part of SCF ubiquitin ligase complex) [direct assay: PMID 12665572]
- Cul1 (part of cullin-RING ubiquitin ligase complex) [sequence orthology: GO_REF:0000008]